The Heterochiral Peptide Water Channel (HP-WC) Family (TC 1.D.274)
============================================================

Transporter Classification Database family. Class 1: Channels/Pores; subclass 1.D: Non-Ribosomally Synthesized Channels.

The Heterochiral Peptide Water Channel (HP-WC) Family Transmembrane selective transport of metabolites controls essential biological functions. Artificial channels have been developed, and cyclic peptides have emerged as ideal platforms for efficient ion, sugar, and nucleic acid channel translocation. Despite these developments, cyclic peptides have eluded selective water transport. Pophali et al. 2025 reported the formation of narrow artificial β-helical tubules with diameters ranging from 2.80 to 3.25 Å that selectively control water translocation, akin to natural aquaporin channels. The tubular assemblies resulted from the metal-driven folding and assembly of minimal heterochiral metal-binding 3-pyridyl-terminated peptides. The bent ultrashort peptide ligand coordinates with Ag+ in a head-to-tail manner, which undergoes subsequent polymerization into a β-helical tubular structure stabilized by interstrand hydrogen bonds (H-bonds) between the β-strands and π-π staking interactions between terminal pyridyl moieties. Sequence engineering of the heterochiral peptide and subsequent Ag+ ion coordination of the tailored peptides enabled the formation of distinct synthetic double β-barrel and artificial β-helical tubular assemblies, with water molecules encapsulated in the hydrophilic core of the tubes. These water-encapsulated tubes were further explored as artificial water channels in lipid bilayers. Such β-helical tubular channels achieve a single-channel permeability of 106 water molecules/second/channel, which is within 1-2 orders of magnitude lower than that of aquaporins, with a rather good ability to sterically reject ions and prevent proton transport. These assemblies present significant potential for engineering efficient membranes for water purification and separation sciences (Pophali et al. 2025).